Organism: Heterogeomys underwoodi (Underwood's pocket gopher) (Orthogeomys underwoodi)

Member: Cytochrome c oxidase subunit 1, gene MT-CO1, UniProt Q6EGI4, EC 7.1.1.9
  4 Fe(II)-[cytochrome c] + O2 + 8 H(+)(in) => 4 Fe(III)-[cytochrome c] + 2 H2O + 4 H(+)(out) [RHEA:11436]
  Cofactors: heme, Cu cation
  Location: Mitochondrion inner membrane; Multi-pass membrane protein
  Function: Component of the cytochrome c oxidase, the last enzyme in the mitochondrial electron transport chain which drives oxidative phosphorylation. The respiratory chain contains 3 multisubunit complexes succinate dehydrogenase (complex II, CII), ubiquinol-cytochrome c oxidoreductase (cytochrome b-c1 complex, complex III, CIII) and cytochrome c oxidase (complex IV, CIV), that cooperate to transfer electrons derived from NADH and succinate to molecular oxygen, creating an electrochemical gradient over the inner membrane that drives transmembrane transport and the ATP synthase. Cytochrome c oxidase is the component of the respiratory chain that catalyzes the reduction of oxygen to water. Electrons originating from reduced cytochrome c in the intermembrane space (IMS) are transferred via the dinuclear copper A center (CU(A)) of subunit 2 and heme A of subunit 1 to the active site in subunit 1, a binuclear center (BNC) formed by heme A3 and copper B (CU(B)). The BNC reduces molecular oxygen to 2 water molecules using 4 electrons from cytochrome c in the IMS and 4 protons from the mitochondrial matrix.
  Evidence for the pathway: by similarity

Pathway: oxidative phosphorylation (energy metabolism) in Heterogeomys underwoodi (Underwood's pocket gopher) (Orthogeomys underwoodi).
